SBE2 (SGD:S000002759)
Organism: Saccharomyces cerevisiae S288C
Type: Gene Ontology causal activity model

Annotated activities:
- SBE2 acts in fungal-type cell wall organization [mutant phenotype: PMID 10679005]
- SBE2 has no recorded molecular function [no data found: GO_REF:0000015]
Other statements:
- SBE2 (located in Golgi apparatus) [direct assay: PMID 10679005]